MOB3A (Homo sapiens): relations recorded in Comparative Toxicogenomics Database
Gene-to-gene relations here were derived automatically, often by joining two papers through a shared chemical. They need not mean that one gene acts on the other.

MOB3A has its expression controlled by INS [PMID 28628672].
MOB3A is affected by 3-isobutyl-1-methyl-7H-xanthine [PMID 28628672]; N(alpha)-methyl-L-tryptophan [PMID 31054353]; all-trans-retinoic acid [PMID 33167477]; aristolochic acid A [PMID 33212167]; benzo[a]pyrene [PMID 22228805, 27901495, 30453624]; benzo[a]pyrene diol epoxide I [PMID 20382639]; bisphenol A [PMID 25047013, 31601247]; bisphenol F [PMID 28628672]; bortezomib [PMID 17659339]; dexamethasone [PMID 28628672]; dicrotophos [PMID 28302478]; doxorubicin [PMID 29803840]; indometacin [PMID 28628672]; iron dichloride [PMID 35984750]; paracetamol [PMID 29067470, 33387578]; temozolomide [PMID 31758290]; valproic acid [PMID 23179753, 29154799].